One subsystem of Pseudomonas aeruginosa PA14 (BioModels MODEL2205090001), a genome-scale metabolic model of Pseudomonas aeruginosa UCBPP-PA14: 12 reactions and 19 genes.
The model assigns no subsystems; reactions are grouped by the KEGG pathway of their KEGG reaction, so a group may be only a fragment of its pathway.

1. ATP phosphoribosyltransferase, EC 2.4.2.17
   ATP + 5-Phospho-alpha-D-ribose 1-diphosphate → Diphosphate + 1-(5-Phosphoribosyl)-ATP  (cytosol)
   Genes: PA14_57800 and PA14_65250

2. Phosphoribosyl-ATP pyrophosphatase, EC 3.6.1.31
   H2O + 1-(5-Phosphoribosyl)-ATP → H+ + Diphosphate + 1-(5-Phosphoribosyl)-AMP  (cytosol)
   Genes: PA14_66950

3. Phosphoribosyl-AMP cyclohydrolase, EC 3.5.4.19
   H2O + 1-(5-Phosphoribosyl)-AMP → 1-(5-Phosphoribosyl)-5-[(5-phosphoribosylamino)methylideneamino]imidazole-4-carboxamide  (cytosol)
   Genes: PA14_66940

4. 1-(5-phosphoribosyl)-5-[(5-phosphoribosylamino)methylideneamino)imidazole-4-carboxamide isomerase, EC 5.3.1.16
   1-(5-Phosphoribosyl)-5-[(5-phosphoribosylamino)methylideneamino]imidazole-4-carboxamide ⇌ 5-[(5-phospho-1-deoxyribulos-1-ylamino)methylideneamino]-1-(5-phosphoribosyl)imidazole-4-carboxamide  (cytosol)
   Genes: PA14_67890

5. Imidazole-glycerol-3-phosphate synthase, EC 4.1.3.-, 2.4.2.-
   L-Glutamine + 5-[(5-phospho-1-deoxyribulos-1-ylamino)methylideneamino]-1-(5-phosphoribosyl)imidazole-4-carboxamide → 5-Amino-1-(5-Phospho-D-ribosyl)imidazole-4-carboxamide + D-erythro-1-(Imidazol-4-yl)glycerol 3-phosphate + L-Glutamate + H+  (cytosol)
   Genes: PA14_67880 and PA14_67920

6. Imidazoleglycerol-phosphate dehydratase, EC 4.2.1.19
   D-erythro-1-(Imidazol-4-yl)glycerol 3-phosphate → H2O + 3-(Imidazol-4-yl)-2-oxopropyl phosphate  (cytosol)
   Genes: PA14_67930

7. Histidinol-phosphate transaminase, EC 2.6.1.9
   L-Glutamate + 3-(Imidazol-4-yl)-2-oxopropyl phosphate → 2-Oxoglutarate + L-Histidinol phosphate  (cytosol)
   Genes: PA14_23290 or PA14_31820 or PA14_57770

8. Histidinol-phosphatase, EC 3.1.3.15, 3.1.3.82, 3.1.3.83
   H2O + L-Histidinol phosphate → L-Histidinol + Phosphate  (cytosol)
   Genes: PA14_00070 or PA14_03330 or PA14_04380

9. Histidase r, EC 4.3.1.3, 1.8.4.-
   L-Histidine → Ammonium + Urocanate  (cytosol)
   Genes: PA14_67260 or PA14_67320

10. Urocanase, EC 4.2.1.49
   H2O + Urocanate → 4-Imidazolone-5-propanoate  (cytosol)
   Genes: PA14_67350

11. Imidazolonepropionase, EC 3.5.2.7, 3.5.2.-
   H2O + 4-Imidazolone-5-propanoate → H+ + N-Formimidoyl-L-glutamate  (cytosol)
   Genes: PA14_67250

12. Formimidoylglutamase, EC 3.5.3.8
   H+ + H2O + N-Formimidoyl-L-glutamate → L-Glutamate + Formamide  (cytosol)
   Genes: PA14_23170

Genes: PA14_57800, PA14_65250, PA14_23170, PA14_67260, PA14_67320, PA14_00070, PA14_03330, PA14_04380, PA14_23290, PA14_31820, PA14_57770, PA14_67880, PA14_67920, PA14_67930, PA14_67250, PA14_66940, PA14_66950, PA14_67890, PA14_67350

Subsystem: Histidine metabolism